dgat2 (ZFIN:ZDB-GENE-050913-15)
GO-CAM causal activity model. Organism: Danio rerio.

Annotated activities:
- dgat2 acts causally upstream of or within response to (R)-carnitine [expression pattern: PMID 28102299]
- dgat2 acts causally upstream of or within lipid homeostasis [genetic interaction: PMID 28027591]
- dgat2 acts causally upstream of or within regulation of response to endoplasmic reticulum stress [genetic interaction: PMID 28027591]